Pentose phosphate pathway in Methylobacterium radiotolerans (strain ATCC 27329 / DSM 1819 / JCM 2831 / NBRC 15690 / NCIMB 10815 / 0-1)

Class: Carbohydrate degradation

Sub-pathway: D-ribose 5-phosphate from D-ribulose 5-phosphate (non-oxidative stage)
Step 1 of 1: Ribose-5-phosphate isomerase A, gene rpiA (Mrad2831_2699), UniProt B1M272, EC 5.3.1.6
  aldehydo-D-ribose 5-phosphate = D-ribulose 5-phosphate [RHEA:14657]
  Function: Catalyzes the reversible conversion of ribose-5-phosphate to ribulose 5-phosphate.
  Evidence for the pathway: by sequence model
